microRNA: hsa-miR-1224-3p
Species: Homo sapiens
Database: miRTarBase
Content: experimentally tested microRNA to target interactions; genes are those of the organism named

Repressed targets with strong evidence (1):
- PLK1 (polo like kinase 1): PAR-CLIP, luciferasereporterassay, westernblotting, qrt-pcr (site CUGCAUCAUCCUUGCAGGUGGGG); PMID 33976745

Weak evidence from CLASH, PMID 23622248 (5):
CDC42EP1, HNRNPA3, IGSF3, KMT2D, TCF12

Weak evidence from HITS-CLIP, PMID 19536157 (30):
TFDP2, PXMP4, ZNF454, PIGR, CDCA4, HLCS, PRKRIP1, TRUB2, FCMR, DHCR24, PRKAB1, NTMT1, GATAD2B, PHLDA3, ZCCHC24, PPP1R12C, KLHL11, CBL, ZNF79, SORBS3, ESM1, ZBED1, GM2A, GTPBP4, PEA15,
GPAT4, IGF2, CCDC152, TNFRSF13C, MAFK

Weak evidence from HITS-CLIP, PMID 22927820 (1):
STAC2

Weak evidence from HITS-CLIP, PMID 23313552 (18):
TSC22D2, ABHD18, GDF5-AS1, RABGAP1L, SLC27A1, CCDC125, ORAI2, ESR2, SLCO3A1, MSH3, PTGIS, RAB19, TEF, HAS2, AIFM2, MRPL37, TXK, NSUN4

Weak evidence from HITS-CLIP, PMID 23824327 (133):
- ORMDL2 (ORMDL sphingolipid biosynthesis regulator 2)
- SUGT1 (SGT1 assembly cochaperone of MIS12 kinetochore complex)
- CCR4 (C-C motif chemokine receptor 4)
- PI4K2B (phosphatidylinositol 4-kinase type 2 beta)
- AS3MT (arsenite methyltransferase)
- HAUS2 (HAUS augmin like complex subunit 2)
- GOSR1 (golgi SNAP receptor complex member 1)
- TAF8 (TATA-box binding protein associated factor 8)
- MVB12B (multivesicular body subunit 12B)
- TTC4 (tetratricopeptide repeat domain 4)
- KIR3DX1 (killer cell immunoglobulin like receptor, three Ig domains X1 (pseudogene))
- POLR3G (RNA polymerase III subunit G)
- CNKSR3 (CNKSR family member 3)
- CHCHD5 (coiled-coil-helix-coiled-coil-helix domain containing 5)
- TRPV2 (transient receptor potential cation channel subfamily V member 2)
- CCDC30 (coiled-coil domain containing 30)
- EPCIP (exosomal polycystin 1 interacting protein)
- ZNF699 (zinc finger protein 699)
- ELAVL3 (ELAV like RNA binding protein 3)
- LACTB (lactamase beta)
- SLC2A9 (solute carrier family 2 member 9)
- TMOD3 (tropomodulin 3)
- CYB5A (cytochrome b5 type A)
- LMX1B (LIM homeobox transcription factor 1 beta)
- NDNF (neuron derived neurotrophic factor)
- GSTCD (glutathione S-transferase C-terminal domain containing)
- UMPS (uridine monophosphate synthetase)
- RUNDC1 (RUN domain containing 1)
- EMC7 (ER membrane protein complex subunit 7)
- PDE6A (phosphodiesterase 6A)
- HES2 (hes family bHLH transcription factor 2)
- PIK3C2A (phosphatidylinositol-4-phosphate 3-kinase catalytic subunit type 2 alpha)
- MCTS1 (MCTS1 re-initiation and release factor)
- ZNF708 (zinc finger protein 708)
- ZNF37A (zinc finger protein 37A)
- AMER3 (APC membrane recruitment protein 3)
- MYO1F (myosin IF)
- MTA3 (metastasis associated 1 family member 3)
- KIAA0232 (KIAA0232)
- ASB16 (ankyrin repeat and SOCS box containing 16)
- MELK (maternal embryonic leucine zipper kinase)
- POLM (DNA polymerase mu)
- LHFPL2 (LHFPL tetraspan subfamily member 2)
- NPHP1 (nephrocystin 1)
- ADK (adenosine kinase)
- DNAH10OS (dynein axonemal heavy chain 10 opposite strand)
- NDUFV3 (NADH:ubiquinone oxidoreductase subunit V3)
- ANKFY1 (ankyrin repeat and FYVE domain containing 1)
- HRH4 (histamine receptor H4)
- NUDT3 (nudix hydrolase 3)
- FXN (frataxin)
- DEGS1 (delta 4-desaturase, sphingolipid 1)
- ZNF519 (zinc finger protein 519)
- CWC25 (CWC25 spliceosome associated protein)
- ZNF34 (zinc finger protein 34)
- AOPEP (aminopeptidase O (putative))
- ZNF507 (zinc finger protein 507)
- AAK1 (AP2 associated kinase 1)
- EIF2A (eukaryotic translation initiation factor 2A)
- TXNRD3 (thioredoxin reductase 3)
- CYTIP (cytohesin 1 interacting protein)
- MAN2A2 (mannosidase alpha class 2A member 2)
- ATF6B (activating transcription factor 6 beta)
- FPR1 (formyl peptide receptor 1)
- TM4SF5 (transmembrane 4 L six family member 5)
- RESF1 (retroelement silencing factor 1)
- TMEM181 (transmembrane protein 181)
- RPS6 (ribosomal protein S6)
- SLC4A1 (solute carrier family 4 member 1 (Diego blood group))
- RPL24 (ribosomal protein L24)
- SLC35E4 (solute carrier family 35 member E4)
- CD200 (CD200 molecule)
- EZH2 (enhancer of zeste 2 polycomb repressive complex 2 subunit)
- HILPDA (hypoxia inducible lipid droplet associated)
- ATCAY (ATCAY kinesin light chain interacting caytaxin)
- MFSD11 (major facilitator superfamily domain containing 11)
- MTRNR2L5 (MT-RNR2 like 5 (pseudogene))
- RCAN3 (regulator of calcineurin 3)
- SLC35F6 (solute carrier family 35 member F6)
- GLTP (glycolipid transfer protein)
- BBS5 (Bardet-Biedl syndrome 5)
- ABI2 (abl interactor 2)
- RIPOR2 (RHO family interacting cell polarization regulator 2)
- VIPR1 (vasoactive intestinal peptide receptor 1)
- ZNF500 (zinc finger protein 500)
- ZNF554 (zinc finger protein 554)
- CYP2B6 (cytochrome P450 family 2 subfamily B member 6)
- PDE7A (phosphodiesterase 7A)
- ABHD15 (abhydrolase domain containing 15)
- PBOV1 (prostate and breast cancer overexpressed 1)
- MTG1 (mitochondrial ribosome associated GTPase 1)
- SRCAP (Snf2 related CREBBP activator protein)
- HEBP2 (heme binding protein 2)
- FAXC (failed axon connections homolog, metaxin like GST domain containing)
- FFAR4 (free fatty acid receptor 4)
- WDFY2 (WD repeat and FYVE domain containing 2)
- ABHD2 (abhydrolase domain containing 2, acylglycerol lipase)
- CAPN7 (calpain 7)
- GABPB1 (GA binding protein transcription factor subunit beta 1)
- TRIP11 (thyroid hormone receptor interactor 11)
- RAD51 (RAD51 recombinase)
- NNT (nicotinamide nucleotide transhydrogenase)
- C15orf40 (chromosome 15 open reading frame 40)
- IFT38 (intraflagellar transport 38)
- ENPP5 (ectonucleotide pyrophosphatase/phosphodiesterase family member 5)
- ZNF207 (zinc finger protein 207)
- GAPVD1 (GTPase activating protein and VPS9 domains 1)
- TMOD2 (tropomodulin 2)
- TIMM50 (translocase of inner mitochondrial membrane 50)
- SLC28A1 (solute carrier family 28 member 1)
- SCIMP (SLP adaptor and CSK interacting membrane protein)
- LIPG (lipase G, endothelial type)
- ANGPTL7 (angiopoietin like 7)
- TLNRD1 (talin rod domain containing 1)
- RTL10 (retrotransposon Gag like 10)
- SMURF2 (SMAD specific E3 ubiquitin protein ligase 2)
- RRAD (RRAD, Ras related glycolysis inhibitor and calcium channel regulator)
- ZNF426 (zinc finger protein 426)
- CD96 (CD96 molecule)
- SPAG16 (sperm associated antigen 16)
- BTLA (B and T lymphocyte associated)
- CACNA1E (calcium voltage-gated channel subunit alpha1 E)
- HIF1AN (hypoxia inducible factor 1 subunit alpha inhibitor)
- RABIF (RAB interacting factor)
- FBLIM1 (filamin binding LIM protein 1)
- SNX2 (sorting nexin 2)
- ENSA (endosulfine alpha)
- MGST3 (microsomal glutathione S-transferase 3)
- LAIR1 (leukocyte associated immunoglobulin like receptor 1)
- PDLIM3 (PDZ and LIM domain 3)
- HOOK3 (hook microtubule tethering protein 3)
- ARHGEF39 (Rho guanine nucleotide exchange factor 39)
- HINT1 (histidine triad nucleotide binding protein 1)

Weak evidence from HITS-CLIP, PMID 27418678 (2):
- CACNA1A (calcium voltage-gated channel subunit alpha1 A)
- STK4 (serine/threonine kinase 4)

Weak evidence from Immunofluorescence, PMID 26148557 (3):
- ADAMTS1 (ADAM metallopeptidase with thrombospondin type 1 motif 1)
- CREB1 (cAMP responsive element binding protein 1)
- MAP3K5 (mitogen-activated protein kinase kinase kinase 5)

Weak evidence from PAR-CLIP, PMID 20371350 (6):
AGMAT TRPM3 KIF3A SCD KIF21A MKNK2

Weak evidence from PAR-CLIP, PMID 21572407 (9):
TIMM8A, ZC3H12C, TOMM20, BCAS4, KMT2B, CEP89, MIS18A, PRDM4, MOB1B

Weak evidence from PAR-CLIP, PMID 22012620 (16):
NUDT5, AMDHD2, FABP7, ICMT, CMTM6, FANCA, SLC25A42, VPS4A, ACKR5, KIFC1, PALM2AKAP2, FCGR3B, TNFSF14, SKIDA1, HNRNPA2B1, ST6GALNAC3

Weak evidence from PAR-CLIP, PMID 22291592 (4):
- BCL11B (BCL11 transcription factor B)
- GABRB1 (gamma-aminobutyric acid type A receptor subunit beta1)
- GPS1 (G protein pathway suppressor 1)
- SLC1A5 (solute carrier family 1 member 5)

Weak evidence from PAR-CLIP, PMID 23446348 (8):
- HYCC2 (hyccin PI4KA lipid kinase complex subunit 2)
- F2 (coagulation factor II, thrombin)
- RSL1D1 (ribosomal L1 domain containing 1)
- TNK2 (tyrosine kinase non receptor 2)
- KCNJ4 (potassium inwardly rectifying channel subfamily J member 4)
- ABCC5 (ATP binding cassette subfamily C member 5)
- F2RL1 (F2R like trypsin receptor 1)
- NSD1 (nuclear receptor binding SET domain protein 1)

Weak evidence from PAR-CLIP, PMID 23592263 (10):
AKR7A2, AUTS8, CNNM4, GNPNAT1, L2HGDH, PSAT1, REL, SLC7A5, UNC13A, ZNF618

Weak evidence from PAR-CLIP, PMID 23708386 (2):
LYRM4, ZBTB39

Weak evidence from PAR-CLIP, PMID 24398324 (2):
- COL23A1 (collagen type XXIII alpha 1 chain)
- PLCG2 (phospholipase C gamma 2)

Weak evidence from PAR-CLIP, PMID 26701625 (4):
HMGA1 AHCY TGIF2 RUSF1

Weak evidence from PAR-CLIP, PMID 27292025 (7):
ARFGEF3, CEP57, CERT1, LY6K, NOL10, NUDT9, TOR1B
